FAT2 (Homo sapiens): relations recorded in Comparative Toxicogenomics Database
Gene-to-gene relations here were derived automatically, often by joining two papers through a shared chemical. They need not mean that one gene acts on the other.

FAT2 is affected by 4,4'-sulfonyldiphenol [PMID 31601247]; Aflatoxin B2 alpha [PMID 30157460]; BKM120 [PMID 36139627]; CGP 52608 [PMID 28238834]; Lactic Acid [PMID 30851411]; Nicotine [PMID 23825647]; S-(1,2-dichlorovinyl)-L-cysteine [PMID 35811015]; aflatoxin B1 [PMID 30157460, 32234424]; benzo[a]pyrene [PMID 27901495, 30157460, 32234424]; benzo[e]pyrene [PMID 30157460]; bisphenol A [PMID 31601247]; cobalt dichloride [PMID 17553155]; disodium selenite [PMID 18175754]; fulvestrant [PMID 31601247]; genistein [PMID 26865667]; lipopolysaccharide [PMID 35811015]; methapyrilene [PMID 30157460]; progesterone [PMID 18037150, 22238285]; silicon dioxide [PMID 34973136]; sodium arsenite [PMID 34032870]; sotorasib [PMID 36139627]; trametinib [PMID 36139627]; urethane [PMID 28818685].
FAT2 is in a complex with RORA.